Complex pathological processes during PCO formation under oxidative stress
Oxidative Stress, Glutaredoxins, and Their Therapeutic Potential in Posterior Capsular Opacification. Chenshuang Li, et al. Antioxidants (Basel). 2024 Oct;13(10). PMC11504336, F2

Complex pathological processes during PCO formation under oxidative stress. Lens epithelial cells (LECs) are continuously subjected to oxidative stress due to decreased levels of glutathione (GSH) and increased oxygen content in the aqueous humour following cataract surgery. Both the canonical TGF-β/Smad and Wnt/β-catenin signalling pathways are activated in LEC fibrosis under oxidative stress, contributing to PCO formation. Additionally, the ERK1/2 signalling pathway, which can be activated by TGF-β and oxidative stress, regulates the activation of Wnt/β-catenin, indicating crosstalk between the TGF-β signalling pathway and oxidative stress in PCO formation

Candidate Homo sapiens genes, from OCR of the figure and alias matching: LRP5, LRP6, APC, SMAD2, SMAD3, SMAD4, CTNNB1
